ZNG1A
Organism: Homo sapiens
Identifier: Q9BRT8
Protein name: Zinc-regulated GTPase metalloprotein activator 1A

Regulation collected from pathway and interaction resources:
1. E2F4 (Transcription factor E2F4) regulates transcription of ZNG1A [HTRIdb; PMID 17531812]
2. FOXP3 (Forkhead box protein P3) regulates transcription of ZNG1A [HTRIdb; PMID 20554955]
3. Binding partners, no direction known: METAP1 [HINT, SPIKE; PMID 17353931, 33961781, 17145710]

Intercellular roles and location: intracellular